A KEGG ortholog group

Pathways
  Rap1 signaling pathway (map04015)
  Phospholipase D signaling pathway (map04072)
  Neuroactive ligand-receptor interaction (map04080)
  PI3K-Akt signaling pathway (map04151)
  Pathways in cancer (map05200)

Functional classification
  KEGG Orthology (KO) > Brite Hierarchies > Protein families: signaling and cellular processes > G protein-coupled receptors
  G protein-coupled receptors > Rhodopsin family > Lipid > Lysophosphatidic acid

Name of this ortholog: lysophosphatidic acid receptor 3
KEGG ortholog K04294
Symbol: LPAR3, EDG7

Genes in model organisms
  Homo sapiens (human): LPAR3
  Mus musculus (house mouse): Lpar3
  Rattus norvegicus (rat): Lpar3
  Danio rerio (zebrafish): lpar3

Cross-references
  GO: 0070915

References
  Bandoh K et al. Molecular cloning and characterization of a novel human G-protein-coupled receptor, EDG7, for lysophosphatidic acid. J Biol Chem 274:27776-85 (1999) doi:10.1074/jbc.274.39.27776
